Pathway: lipopolysaccharide biosynthesis
Organism: Rhodospirillum centenum (strain ATCC 51521 / SW)

Class: Bacterial outer membrane biogenesis

Member: 3-deoxy-manno-octulosonate cytidylyltransferase, gene kdsB (RC1_3405), UniProt B6IWU1, EC 2.7.7.38
  3-deoxy-alpha-D-manno-oct-2-ulosonate + CTP = CMP-3-deoxy-beta-D-manno-octulosonate + diphosphate [RHEA:23448]
  Location: Cytoplasm
  Evidence for the pathway: by sequence model
